S-adenosyl-L-methionine biosynthesis in Methanothermobacter marburgensis (strain ATCC BAA-927 / DSM 2133 / JCM 14651 / NBRC 100331 / OCM 82 / Marburg) (Methanobacterium thermoautotrophicum)

Class: Amino-acid biosynthesis

Sub-pathway: S-adenosyl-L-methionine from L-methionine
Step 1 of 1: S-adenosylmethionine synthase, gene mat (MTBMA_c17630), UniProt P26498, EC 2.5.1.6
  L-methionine + ATP + H2O = S-adenosyl-L-methionine + phosphate + diphosphate [RHEA:21080]
  Cofactors: Mg(2+)
  Function: Catalyzes the formation of S-adenosylmethionine from methionine and ATP.
